# PDGF receptor alpha - PDGF-AB complex
Organism: Mus musculus
Complex Portal accession: CPX-2901
Also called: PDGFRA-PDGFA-PDGFB heterotetramer; PDGFRA-PDGFA-PDGFB complex; PDGFR alpha - PDGF-AB heterotetramer; PDGFR alpha - PDGF-AB complex; PDGFR receptor alpha - PDGF-AB heterotetramer
Assembly: Heterotetramer

Platelet-derived growth factor (PDGF) receptor alpha (PDGFRalpha) that is activated by its bound ligand, PDGF-AB dimer (CPX-1875). PDGFRalpha is a tyrosine-protein kinase that acts as a cell-surface receptor for PDGFA and PDGFB, and its related C-chain, PDGFC (Q9NRA1). It autophosphorylates on multiple tyrosines upon ligand binding initiating several signalling cascades and phosphorylation of downstream targets. Growth factor that plays an essential role in the regulation of embryonic development, cell proliferation, cell migration, survival and chemotaxis. Potent mitogen for cells of mesenchymal origin. Required for normal lung alveolar septum formation during embryogenesis, normal development of the gastrointestinal tract, normal development of Leydig cells and spermatogenesis. Required for normal oligodendrocyte development and normal myelination in the spinal cord and cerebellum. Required for normal proliferation and recruitment of pericytes and vascular smooth muscle cells in the central nervous system, skin, lung, heart and placenta. Required for normal blood vessel development, and for normal development of kidney glomeruli. Plays an important role in wound healing.

Properties: Heterotetramer, consisting of a dimeric ligand, PDGF-AB (CPX-2900), and a receptor, PDGFRalpha, that dimerises upon ligand binding.

Gene Ontology: platelet-derived growth factor receptor binding (GO:0005161); growth factor activity (GO:0008083); platelet-derived growth factor receptor-alpha signaling pathway (GO:0035790); platelet-derived growth factor receptor-ligand complex (GO:1990270); peptidyl-tyrosine autophosphorylation (GO:0038083); platelet-derived growth factor alpha-receptor activity (GO:0005018)

Components:
1. Pdgfa (Platelet-derived growth factor subunit A, UniProt P20033), 1 copy
2. Pdgfra (Platelet-derived growth factor receptor alpha, UniProt P26618), 2 copies
3. Pdgfb (Platelet-derived growth factor subunit B, UniProt P31240), 1 copy

EC: 2.7.10.1
Evidence: physical interaction evidence used in manual assertion (ECO:0000353); intact:EBI-9078138
References: PMID 15207811